Organism: Neisseria gonorrhoeae (strain NCCP11945)

Sub-pathway: L-arginine from L-ornithine and carbamoyl phosphate
Step 2 of 3: Argininosuccinate synthase, gene argG (NGK_2284), UniProt B4RQS8, EC 6.3.4.5
  L-citrulline + L-aspartate + ATP = 2-(N(omega)-L-arginino)succinate + AMP + diphosphate + H(+) [RHEA:10932]
  Location: Cytoplasm
  Evidence for the pathway: by sequence model

Sub-pathway: N(2)-acetyl-L-ornithine from L-glutamate
Step 2 of 4: Acetylglutamate kinase, gene argB (NGK_0964), UniProt B4RLF4, EC 2.7.2.8
  N-acetyl-L-glutamate + ATP = N-acetyl-L-glutamyl 5-phosphate + ADP [RHEA:14629]
  Location: Cytoplasm
  Function: Catalyzes the ATP-dependent phosphorylation of N-acetyl-L-glutamate.
  Evidence for the pathway: by sequence model
Step 3 of 4: N-acetyl-gamma-glutamyl-phosphate reductase, gene argC (NGK_0164), UniProt B4RQ50, EC 1.2.1.38
  N-acetyl-L-glutamate 5-semialdehyde + phosphate + NADP(+) = N-acetyl-L-glutamyl 5-phosphate + NADPH + H(+) [RHEA:21588]
  Location: Cytoplasm
  Evidence for the pathway: by sequence model

Pathway: L-arginine biosynthesis (amino-acid biosynthesis) in Neisseria gonorrhoeae (strain NCCP11945).
